Enzyme: xylosylprotein 4-beta-galactosyltransferase
EC 2.4.1.133
Class: Transferases > Glycosyltransferases > Hexosyltransferases
Systematic name: UDP-alpha-D-galactose:[protein]-3-O-(beta-D-xylosyl)-L-serine 4-beta-D-galactosyltransferase (configuration-inverting)
Also called: UDP-D-galactose:D-xylose galactosyltransferase; UDP-D-galactose:xylose galactosyltransferase; galactosyltransferase I; uridine diphosphogalactose-xylose galactosyltransferase; UDP-galactose:O-beta-D-xylosylprotein 4-beta-D-galactosyltransferase; UDP-alpha-D-galactose:O-beta-D-xylosylprotein 4-beta-D-galactosyltransferase; UDP-alpha-D-galactose:O-beta-D-xylosyl-[protein] 4-beta-D-galactosyltransferase

## Reaction
UDP-alpha-D-galactose + [protein]-3-O-(beta-D-xylosyl)-L-serine = UDP + [protein]-3-O-(beta-D-galactosyl-(1->4)-beta-D-xylosyl)-L-serine

## Reactions in KEGG
UDP-D-galactose + G00154 <=> UDP + G00155 (R05926)

## Substrates
UDP-alpha-D-galactose; [protein]-3-O-(beta-D-xylosyl)-L-serine

## Products
UDP; [protein]-3-O-(beta-D-galactosyl-(1->4)-beta-D-xylosyl)-L-serine

## Pathways
Glycosaminoglycan biosynthesis - chondroitin sulfate / dermatan sulfate (map00532)
Glycosaminoglycan biosynthesis - heparan sulfate / heparin (map00534)
Metabolic pathways (map01100)

## Comment
Involved in the biosynthesis of the linkage region of glycosaminoglycan chains as part of proteoglycan biosynthesis (chondroitin, dermatan and heparan sulfates). Requires Mn2+.

## Orthologs
xylosylprotein 4-beta-galactosyltransferase (B4GALT7, K00733): human B4GALT7

## History
EC 2.4.1.133 created 1984, modified 2002

## References
Schwartz NB and Roden L. Biosynthesis of chondroitin sulfate. Solubilization of chondroitin sulfate glycosyltransferases and partial purification of uridine diphosphate-D-galactose:D-xylose galactosyltrans. J Biol Chem 250:5200-7 (1975) PMID:1150655
Okajima T et al. Human homolog of Caenorhabditis elegans sqv-3 gene is galactosyltransferase I involved in the biosynthesis of the glycosaminoglycan-protein linkage region of proteoglycans. J Biol Chem 274:22915-8 (1999) PMID:10438455
